Class: enzyme

Ligands:
KH7 (inhibitor, inhibition; pIC50 5.0-5.5; human; PMID 16054031)
LRE1 (inhibitor, inhibition; pIC50 5.0; human; PMID 27547922)
TDI-11861 (inhibitor, binding; pKd 8.9; human; PMID 36346696)
TDI-11861 (inhibitor, inhibition; pIC50 8.3; human; PMID 36346696)

Target: adenylyl cyclase 10
Family: Adenylyl cyclases (ACs)
Genes: human ADCY10; mouse Adcy10; rat Adcy10